# Transferred to 1.1.5.9
EC 1.1.99.10
Class: Oxidoreductases > Acting on the CH-OH group of donors > With unknown physiological acceptors

Comment:
* Transferred entry: glucose dehydrogenase (acceptor). Now EC 1.1.5.9, glucose 1-dehydrogenase (FAD, quinone)

History:
* EC 1.1.99.10 created 1972, modified 1976, deleted 2013
